BioModels BIOMD0000000915, file Sun2018 - Instantaneous mutation rate in cancer initiation and progression.xml: Sun2018 - Instantaneous mutation rate in cancer initiation and progression

Publication: PMID 30463617
Annotated as: EFO:0000311, NCIT:C94346

Background
Cancer is one of the leading causes for the morbidity and mortality worldwide. Although substantial studies have been conducted theoretically and experimentally in recent years, it is still a challenge to explore the mechanisms of cancer initiation and progression. The investigation for these problems is very important for the diagnosis of cancer diseases and development of treatment schemes. Results
To accurately describe the process of cancer initiation, we propose a new concept of gene initial mutation rate based on our recently designed mathematical model using the non-constant mutation rate. Unlike the widely-used average gene mutation rate that depends on the number of mutations, the gene initial mutation rate can be used to describe the initiation process of a single patient. In addition, we propose the instantaneous tumour doubling time that is a continuous function of time based on the non-constant mutation rate. Our proposed concepts are supported by the clinic data of seven patients with advanced pancreatic cancer. The regression results suggest that, compared with the average mutation rate, the estimated initial mutation rate has a larger value of correlation coefficient with the patient survival time. We also provide the estimated tumour size of these seven patients over time. Conclusions
The proposed concepts can be used to describe the cancer initiation and progression for different patients more accurately. Since a quantitative understanding of cancer progression is important for clinical treatment, our proposed model and calculated results may provide insights into the development of treatment schemes and also have other clinic implications.

Compartments: compartment (size 1) NCIT:C13413

Species
- p_0: initial 1; EFO:0000311
- p_1: initial 0; EFO:0000311
- p_2: initial 0; EFO:0000311
- p_3: initial 0; EFO:0000311
- p_4: initial 0; EFO:0000311
- p_5: initial 0; EFO:0000311
- p_6: initial 0; EFO:0000311
- p_7: initial 0; EFO:0000311
- p_8: initial 0; EFO:0000311
- p: initial 1; fixed; EFO:0000311

Reactions
1. mutation 1-2: p_1 => p_2
   rate = compartment * Function_for_mutation(myu, p_1)
2. mutation 2-3: p_2 => p_3
   rate = compartment * Function_for_mutation(myu, p_2)
3. mutation 3-4: p_3 => p_4
   rate = compartment * Function_for_mutation(myu, p_3)
4. mutation 4-5: p_4 => p_5
   rate = compartment * Function_for_mutation(myu, p_4)
5. mutation 5-6: p_5 => p_6
   rate = compartment * Function_for_mutation(myu, p_5)
6. mutation 6-7: p_6 => p_7
   rate = compartment * Function_for_mutation(myu, p_6)
7. mutation 7-8: p_7 => p_8
   rate = compartment * Function_for_mutation(myu, p_7)
8. mutation 0-1: p_0 => p_1
   rate = compartment * Function_for_mutation(myu, p_0)

Rules and equations
- p = p_0 + p_1 + p_2 + p_3 + p_4 + p_5 + p_6 + p_7 + p_8
- myu = a * exp(b * time)

Functions
- Function_for_mutation(myu_j, p_j) = myu_j * p_j

Parameters
a = 1e-06; b = 3e-05